Thyroid Hormones
Homo sapiens, Comparative Toxicogenomics Database, MeSH D013963

Effects on cell and tissue processes:
- Thyroid Hormones affects lipid catabolic process (PMID 2656157)
- [Anticonvulsants affects xenobiotic metabolic process] which affects the metabolism of Thyroid Hormones (PMID 25745819)
